Tox: innate immunity interactions
Curated in InnateDB. Organism: Mus musculus.

Nfil3 physically associates with Tox promoter (physical association). chromatin immunoprecipitation assay, T cell, T-cell lymphoma cell, PMID 25310240